Reaction: Hexacyanoferrate(III) + Reduced DHOD <-> Hexacyanoferrate(II) + Oxidized DHOD complex (SABIO-RK)

Escherichia coli: dihydroorotate dehydrogenase (quinone) (EC 1.3.5.2), pyrD (P0A7E1). Source: Insight into the chemistry of flavin reduction and oxidation in Escherichia coli dihydroorotate dehydrogenase obtained by rapid reaction studies (PMID 11284694).
  Hexacyanoferrate(III) + Reduced DHOD => Oxidized DHOD complex + Hexacyanoferrate(II); cofactor Riboflavin-5-phosphate